# ACLY (ATP citrate lyase)

Organism: Homo sapiens
Source: PhosphoSitePlus regulatory sites

Modified sites with a known effect (15):
- K17 acetylation: TGKELLYkFICTTSA | function: protein degradation; molecular association, regulation | process: cell growth, altered | protein binding: ARHGEF3 (induced) | PMID 36241648
- K86 acetylation: DGVKSWLkPRLGQEA | function: protein degradation; molecular association, regulation | process: cell growth, altered | protein binding: ARHGEF3 (induced) | PMID 36241648
- Y227 phosphorylation: KVDATADyICKVKWG | function: acetylation; enzymatic activity, induced | process: carcinogenesis, induced | PMID 32420483
- Y252 phosphorylation: EAYPEEAyIADLDAK | domain Citrate_bind | function: acetylation; enzymatic activity, induced | process: carcinogenesis, induced | PMID 32420483
- T447 phosphorylation: NASGSTStPAPSRTA | process: signaling pathway regulation | note: IGF1/AKT/ACL/cardiolipin/ATP pathway | PMID 26039450
- S451 phosphorylation: STSTPAPsRTASFSE | process: signaling pathway regulation | note: IGF1/AKT/ACL/cardiolipin/ATP pathway | PMID 26039450
- S455 phosphorylation: PAPSRTAsFSESRAD | process: carcinogenesis, induced; signaling pathway regulation | PMID 26039450; 36269753
- K540 ubiquitylation: FTGDHKQkFYWGHKE | domain CoA_binding | function: protein degradation | process: carcinogenesis, inhibited; cell growth, inhibited | PMID 27664236
- K540 acetylation: FTGDHKQkFYWGHKE | domain CoA_binding | function: protein stabilization; molecular association, regulation; ubiquitination | process: carcinogenesis, induced; cell growth, induced | protein binding: UBR4 (induced) | note: inhibits ubiquitination, high glucose decreases interaction | PMID 23932781; 31197036
- K546 acetylation: QKFYWGHkEILIPVF | domain CoA_binding | function: protein stabilization; molecular association, regulation; ubiquitination | process: carcinogenesis, induced; cell growth, induced | protein binding: UBR4 (induced) | note: inhibits ubiquitination, high glucose decreases interaction | PMID 23932781; 31197036
- K546 ubiquitylation: QKFYWGHkEILIPVF | domain CoA_binding | function: protein degradation | process: carcinogenesis, inhibited; cell growth, inhibited | PMID 27664236
- K554 acetylation: EILIPVFkNMADAMR | domain CoA_binding | function: protein stabilization; molecular association, regulation; ubiquitination | process: carcinogenesis, induced; cell growth, induced | protein binding: UBR4 (induced) | note: inhibits ubiquitination, high glucose decreases interaction | PMID 23932781; 31197036
- K554 ubiquitylation: EILIPVFkNMADAMR | domain CoA_binding | function: protein degradation | process: carcinogenesis, inhibited; cell growth, inhibited | PMID 27664236
- Y682 phosphorylation: SRTTDGVyEGVAIGG | domain Ligase_CoA | function: acetylation; enzymatic activity, induced | process: carcinogenesis, induced | PMID 32420483
- Y1006 phosphorylation: PATPLLDyALEVEKI | domain Citrate_synt | function: acetylation; enzymatic activity, induced | process: carcinogenesis, induced | PMID 32420483

Protein type: Carbohydrate Metabolism - citrate (TCA) cycle; EC 2.3.3.8; Lyase; Transferase
UniProt: P53396
